MetaCyc pathway class: 5-Aminoimidazole Ribonucleotide Biosynthesis

ModelSEED biochemistry holds 7 reactions in this class.

Broader classes: Purine Nucleotide De Novo Biosynthesis; Purine Nucleotide Biosynthesis; Nucleoside and Nucleotide Biosynthesis

Pathways whose reactions all fall in this class (2):
- 5-aminoimidazole ribonucleotide biosynthesis I (6 reactions)
- 5-aminoimidazole ribonucleotide biosynthesis II (5 reactions)